Automatic matches of the figure's words to Homo sapiens gene names (unchecked): NFKB1, IL6, IL1B, BCL2, ASPRV1

Caption: Senolytic response after chemically targeting senescent properties. Senescent cells display several properties: senescence-associated secretory phenotype (SASP) by activation of the NF-κB pathway, evasion of apoptosis by activation of the Bcl-2 family, damage to lysosomes by an acidic environment, and epigenetic modulation. These properties are counteracted by senolytic drugs, followed by suppression of SASP. BTES, GLS inhibitor. 17-DMAG, inhibitor for HSP. ARB825, epigenetic modulator. Created with Biorender.
Paper: Cellular Senescence in Diabetes Mellitus: Distinct Senotherapeutic Strategies for Adipose Tissue and Pancreatic β Cells. Takaaki Murakami, et al. Front Endocrinol (Lausanne). 2022;13:869414. PMC9009089, F1
Pathway figure: Cellular Senescence in Diabetes Mellitus: Distinct Senotherapeutic Strategies for Adipose Tissue and Pancreatic B Cells
